# Epidermal, leaf

Organism: Arabidopsis thaliana
Source: GreenCells
Tissue: leaf

Published markers (1):
- TMM (Leucine-rich repeat (LRR) family protein): TMM; https://doi.org/10.1126/sciadv.abg8466
